Category: Delayed Emergence from Anesthesia
Organism: Homo sapiens
Source: DisGeNet, disease

Members (2):
1. BTBD1, ZFAND6